Fatty Acid Biosynthesis in Methanococcus maripaludis
Subsystem of Richards2016 - Genome-scale metabolic reconstruction of Methanococcus maripaludis (iMR539) (BioModels BIOMD0000001099), a genome-scale metabolic model of Methanococcus maripaludis. It holds 13 reactions and 1 gene.

1. 5-methyl-hexanoyl-ACP:malonyl-[acyl-carrier-protein] C-acyltransferase (decarboxylating), EC 2.3.1.0
   H+ + 5-methyl-hexanoyl-ACP + Malonyl-acyl-carrierprotein- → CO2 + ACP + 7-methyl-3-oxo-octanoyl-ACP  (cytosol)
   Genes: MMP1211

2. 4-methyl-3-oxo-hexanoyl-ACP:malonyl-[acyl-carrier-protein] C-acyltransferase (decarboxylating), EC 2.3.1.0
   H+ + Malonyl-acyl-carrierprotein- + 2-methylbutyryl-ACP → CO2 + ACP + 4-methyl-3-oxo-hexanoyl-ACP  (cytosol)
   Genes: MMP1211

3. 9-methyl-decanoyl-ACP:malonyl-[acyl-carrier-protein] C-acyltransferase (decarboxylating), EC 2.3.1.0
   H+ + Malonyl-acyl-carrierprotein- + 9-methyl-decanoyl-ACP → CO2 + ACP + 11-methyl-3-oxo-dodecanoyl-ACP  (cytosol)
   Genes: MMP1211

4. 12-methyl-tetra-decanoyl-ACP:malonyl-[acyl-carrier-protein] C-acyltransferase (decarboxylating), EC 2.3.1.0
   H+ + Malonyl-acyl-carrierprotein- + 12-methyl-tetra-decanoyl-ACP → CO2 + ACP + 14-methyl-3-oxo-hexa-decanoyl-ACP  (cytosol)
   Genes: MMP1211

5. 8-methyl-decanoyl-ACP:malonyl-[acyl-carrier-protein] C-acyltransferase (decarboxylating), EC 2.3.1.0
   H+ + Malonyl-acyl-carrierprotein- + 8-methyl-decanoyl-ACP → CO2 + ACP + 10-methyl-3-oxo-dodecanoyl-ACP  (cytosol)
   Genes: MMP1211

6. 3-methylbutanoyl-ACP:malonyl-[acyl-carrier-protein] C-acyltransferase (decarboxylating), EC 2.3.1.0
   H+ + Malonyl-acyl-carrierprotein- + isovaleryl-ACP → CO2 + ACP + 5-methyl-3-oxo-hexanoyl-ACP  (cytosol)
   Genes: MMP1211

7. 11-methyl-dodecanoyl-ACP:malonyl-[acyl-carrier-protein] C-acyltransferase (decarboxylating), EC 2.3.1.0
   H+ + Malonyl-acyl-carrierprotein- + 11-methyl-dodecanoyl-ACP → CO2 + ACP + 13-methyl-3-oxo-tetra-decanoyl-ACP  (cytosol)
   Genes: MMP1211

8. 13-methyl-tetra-decanoyl-ACP:malonyl-[acyl-carrier-protein] C-acyltransferase (decarboxylating), EC 2.3.1.0
   H+ + Malonyl-acyl-carrierprotein- + 13-methyl-tetra-decanoyl-ACP → CO2 + ACP + 15-methyl-3-oxo-hexa-decanoyl-ACP  (cytosol)
   Genes: MMP1211

9. 7-methyl-octanoyl-ACP:malonyl-[acyl-carrier-protein] C-acyltransferase (decarboxylating), EC 2.3.1.0
   H+ + Malonyl-acyl-carrierprotein- + 7-methyl-octanoyl-ACP → CO2 + ACP + 9-methyl-3-oxo-decanoyl-ACP  (cytosol)
   Genes: MMP1211

10. 6-methyl-octanoyl-ACP:malonyl-[acyl-carrier-protein] C-acyltransferase (decarboxylating), EC 2.3.1.0
   H+ + Malonyl-acyl-carrierprotein- + 6-methyl-octanoyl-ACP → CO2 + ACP + 8-methyl-3-oxo-decanoyl-ACP  (cytosol)
   Genes: MMP1211

11. CoA:apo-[acyl-carrier-protein] pantetheinephosphotransferase, EC 2.7.8.7
   CoA + apo-ACP → ACP + Adenosine 3-5-bisphosphate  (cytosol)

12. 10-methyl-dodecanoyl-ACP:malonyl-[acyl-carrier-protein] C-acyltransferase (decarboxylating), EC 2.3.1.0
   H+ + Malonyl-acyl-carrierprotein- + 10-methyl-dodecanoyl-ACP → CO2 + ACP + 12-methyl-3-oxo-tetra-decanoyl-ACP  (cytosol)
   Genes: MMP1211

13. 4-methyl-hexanoyl-ACP:malonyl-[acyl-carrier-protein] C-acyltransferase (decarboxylating), EC 2.3.1.0
   H+ + Malonyl-acyl-carrierprotein- + 4-methyl-hexanoyl-ACP → CO2 + ACP + 6-methyl-3-oxo-octanoyl-ACP  (cytosol)
   Genes: MMP1211